GNB4: pathway-derived functional interactions
Reactome functional interaction network. Organism: Homo sapiens.

GNB4 acts on [catalysis] GRK2, GRK3.
GNB4 is acted on by [catalysis] GCG, GCGR, GRK5.
GNB4 is functionally linked, without direction, to [same complex, shared input] CCT2, CCT3, CCT4, CCT5, CCT6A, CCT7, CCT8, GNA11, GNA14, GNA15, GNAI1, GNAI2, GNAI3, GNAQ, GNG2, PDCL, PIK3R5, TCP1.
GNB4 is functionally linked, without direction, to [same complex] GNAS, GNG10, GNG11, GNG12, GNG13, GNG3, GNG4, GNG5, GNG7, GNG8, GNGT2, PTGER1.